Comparative Analysis of Coronavirus Nucleocapsid (N) Proteins Reveals the SADS-CoV N Protein Antagonizes IFNB Production by Inducing Ubiquitination of RIG-I
A Comparative Analysis of Coronavirus Nucleocapsid (N) Proteins Reveals the SADS-CoV N Protein Antagonizes IFN-β Production by Inducing Ubiquitination of RIG-I. Yan Liu, et al. Front Immunol. 2021;12:688758. PMC8242249, F6

Summary of current mechanisms underlying the inhibition of interferon (IFN) signaling by distinct CoV N proteins. The N proteins of SADS-CoV, MHV, SARS-CoV, MERS-CoV, PDCoV target the very beginning step of RLR signaling pathway (RIG-I) to inhibit IFN production, while PEDV N and SARS-CoV-2 N target TBK1 and/or downstream of TBK1 to circumvent IFN production.

Text mining of the figure suggests these Homo sapiens genes: RNF125, TRIM25, TBK1, MAVS, TRAF3, IRF3
